Organism: Yersinia pestis

Sub-pathway: chorismate from D-erythrose 4-phosphate and phosphoenolpyruvate
Step 2 of 7: 3-dehydroquinate synthase, gene aroB (YPO0152), UniProt Q8ZJF6, EC 4.2.3.4
  7-phospho-2-dehydro-3-deoxy-D-arabino-heptonate = 3-dehydroquinate + phosphate [RHEA:21968]
  Cofactors: NAD(+), Co(2+), Zn(2+)
  Location: Cytoplasm
  Function: Catalyzes the conversion of 3-deoxy-D-arabino-heptulosonate 7-phosphate (DAHP) to dehydroquinate (DHQ).
  Evidence for the pathway: by sequence model
Step 3 of 7: 3-dehydroquinate dehydratase, gene aroQ (YPO3660), UniProt Q8ZAX1, EC 4.2.1.10
  3-dehydroquinate = 3-dehydroshikimate + H2O [RHEA:21096]
  Evidence for the pathway: by sequence model
Step 4 of 7: Shikimate dehydrogenase (NADP(+)), gene aroE (YPO0246), UniProt Q8ZJ74, EC 1.1.1.25
  shikimate + NADP(+) = 3-dehydroshikimate + NADPH + H(+) [RHEA:17737]
  Function: Involved in the biosynthesis of the chorismate, which leads to the biosynthesis of aromatic amino acids. Catalyzes the reversible NADPH linked reduction of 3-dehydroshikimate (DHSA) to yield shikimate (SA).
  Evidence for the pathway: by sequence model
Step 5 of 7: Shikimate kinase 1, gene aroK (YPO0151), UniProt Q8ZJF7, EC 2.7.1.71
  shikimate + ATP = 3-phosphoshikimate + ADP + H(+) [RHEA:13121]
  Cofactors: Mg(2+)
  Location: Cytoplasm
  Evidence for the pathway: by sequence model
Step 5 of 7: Shikimate kinase 2, gene aroL (YPO3215), UniProt Q8ZC15, EC 2.7.1.71
  shikimate + ATP = 3-phosphoshikimate + ADP + H(+) [RHEA:13121]
  Cofactors: Mg(2+)
  Location: Cytoplasm
  Evidence for the pathway: by sequence model
Step 6 of 7: 3-phosphoshikimate 1-carboxyvinyltransferase, gene aroA (YPO1390), UniProt Q60112, EC 2.5.1.19
  3-phosphoshikimate + phosphoenolpyruvate => 5-O-(1-carboxyvinyl)-3-phosphoshikimate + phosphate [RHEA:21256]
  Location: Cytoplasm
  Function: Catalyzes the transfer of the enolpyruvyl moiety of phosphoenolpyruvate (PEP) to the 5-hydroxyl of shikimate-3-phosphate (S3P) to produce enolpyruvyl shikimate-3-phosphate and inorganic phosphate.
  Evidence for the pathway: by sequence model
Step 7 of 7: Chorismate synthase, gene aroC (YPO2751), UniProt Q8ZD41, EC 4.2.3.5
  5-O-(1-carboxyvinyl)-3-phosphoshikimate = chorismate + phosphate [RHEA:21020]
  Cofactors: FMNH2
  Evidence for the pathway: by sequence model

Pathway: chorismate biosynthesis (metabolic intermediate biosynthesis) in Yersinia pestis.
